Pathway figure: Proposed pathway for cryptococcal N-linked glycan biosynthesis in the Golgi
Paper: Unraveling Unique Structure and Biosynthesis Pathway of N-Linked Glycans in Human Fungal Pathogen Cryptococcus neoformans by Glycomics Analysis. Jeong-Nam Park, et al. J Biol Chem. 2012 Jun 1;287(23):19501-19515. PMC3365987, F8

Caption: Proposed pathway for cryptococcal N-linked glycan biosynthesis in the Golgi. Upper and lower panels depict Golgi N-glycan biosynthetic pathways in S. cerevisiae and C. neoformans, respectively. Uncharacterized glycosyltransferases such as xylosyltransferase (XT) and xylosylphosphotransferase (XPT) are marked in the N-glycan biosynthesis pathway in C. neoformans. *, a putative site for mannose or xylose phosphorylation. Mn is a MannGlcNAc2 (n = number of mannose residue).
